Wdr74 (MGI:MGI:2147427)
GO-CAM causal activity model. Organism: Mus musculus.

Annotated activities:
- Wdr74 has no recorded molecular function [GO_REF:0000015]
- Wdr74 acts causally upstream of or within RNA metabolic process (occurs in compacted morula) [PMID 21799883]
- Wdr74 acts causally upstream of or within blastocyst formation [PMID 27869233]
- Wdr74 acts causally upstream of or within blastocyst formation (results in formation of anatomical entity embryo) [PMID 21799883]
Other statements:
- Wdr74 (located in nucleus (part of compacted morula)) [PMID 21799883]